4-Chlorobiphenyl degradation pathway (EAWAG Biocatalysis/Biodegradation Database)

This pathway was started by Shou-Lin Chang, University of Minnesota and completed by Dong Jun Oh, University of Minnesota, and John Haddock, Southern Illinois University.
4-Chlorobiphenyl has been used as a model substrate to investigate polychlorinated biphenyl (PCB) degradation by aerobic bacteria. PCBs are a class of very stable synthetic organic compounds composed of a biphenyl nucleus with 1-10 chlorine substituents. There are 209 different PCB congeners, of which 132 have been identified in different commercial mixtures. PCBs are environmentally persistent, bioaccumulate in food chains and are potentially toxic, prompting efforts to clean up contaminated sites. Bioremediation is being considered as a cheaper, less disruptive and more publicly acceptable alternative to current remediation technologies such as incineration. The UM-BBD also contains the Biphenyl Pathway, which is considered as the degradation model for various PCBs.
4-Chlorobiphenyl is degraded similarly to biphenyl, with 2,3-dioxygenation at the unsubstituted biphenyl ring, followed by rearomatization, and cleavage of this catachol-like ring (Fukuda et al., 1994).
Organisms known to start this pathway: Pseudomonas pseudoalcaligenes KF707; Pseudomonas sp. LB400.

Reactions in order from the starting compound:
1. biphenyl dioxygenase (EC 1.14.12.18): 4-Chlorobiphenyl (Clc1ccc(cc1)-c1ccccc1) + NADH + H+ + O2 => cis-2,3-Dihydro-2,3-dihydroxy-4'-chlorobiphenyl (O[C@H]1C=CC=C([C@H]1O)c1ccc(Cl)cc1) + NAD+; rule bt0369: mono-carbon-substituted Benzenoid to 1-substituted-2,3-dihydrodihydroxy Benzenoid; reference: Erickson BD, Mondello FJ. Appl Environ Microbiol (1993) 59(11): 3858-62.
2. 2,3-dihydro-2,3-dihydroxybiphenyl dehydrogenase (EC 1.3.1.56): cis-2,3-Dihydro-2,3-dihydroxy-4'-chlorobiphenyl (O[C@H]1C=CC=C([C@H]1O)c1ccc(Cl)cc1) + NAD+ => 2,3-Dihydroxy-4'-chlorobiphenyl (Oc1cccc(c1O)-c1ccc(Cl)cc1) + NADH + H+; rule bt0255: vic-Dihydrodihydroxyaromatic to vic-Dihydroxyaromatic; reference: Fukuda M, Yasukochi Y, Kikuchi Y, Nagata Y, Kimbara K, Horiuchi H, Takagi M, Yano K. Biochem Biophys Res Commun (1994) 202(2): 850-6.
3. 2,3-dihydroxybiphenyl 1,2-dioxygenase (EC 1.13.11.39): 2,3-Dihydroxy-4'-chlorobiphenyl (Oc1cccc(c1O)-c1ccc(Cl)cc1) + O2 => 2-Hydroxy-6-oxo-6-(4'-chlorophenyl)-hexa-2,4-dienoate (O\C(=C\C=C/C(=O)c1ccc(Cl)cc1)C([O-])=O) + H+; rule bt0008: vic-Dihydroxybenzenoid to extradiol ring cleavage; reference: Eltis LD, Hofmann B, Hecht HJ, Lunsdorf H, Timmis KN. J Biol Chem (1993) 268(4): 2727-32.
4. 2-hydroxy-6-oxo-6-phenylhexa-2,4-dienoate hydrolase (EC 3.7.1.8): 2-Hydroxy-6-oxo-6-(4'-chlorophenyl)-hexa-2,4-dienoate (O\C(=C\C=C/C(=O)c1ccc(Cl)cc1)C([O-])=O) + H2O => cis-2-Hydroxypenta-2,4-dienoate (O\C(=C\C=C)C([O-])=O) + 4-Chlorobenzoate ([O-]C(=O)c1ccc(Cl)cc1) + H+; rule bt0040: 1-Aldo/keto-2,4-diene-5-ol to Carboxylate + 1-ene-4-one; reference: Ahmad D, Fraser J, Sylvestre M, Larose A, Khan A, Bergeron J, Juteau JM, Sondossi M. Gene (1995) 156(1): 69-74.
5. 2-oxopent-4-enoate hydratase (EC 4.2.1.80): cis-2-Hydroxypenta-2,4-dienoate (O\C(=C\C=C)C([O-])=O) + H2O => 4-Hydroxy-2-oxovalerate (CC(O)CC(=O)C([O-])=O); rule bt0021: 1-Oxo 2- or 3-ene derivative to 1-Oxo-3-hydroxy derivative; reference: Lau PC, Bergeron H, Labbe D, Wang Y, Brousseau R, Gibson DT. Gene (1994) 146(1): 7-13.
6. 4-hydroxy-2-oxovalerate aldolase (EC 4.1.3.39): 4-Hydroxy-2-oxovalerate (CC(O)CC(=O)C([O-])=O) => Acetaldehyde + Pyruvate (CC(=O)C([O-])=O); rule bt0043: 2-Oxo-4-hydroxycarboxylate to Aldehyde + Pyruvate; reference: Lau PC, Bergeron H, Labbe D, Wang Y, Brousseau R, Gibson DT. Gene (1994) 146(1): 7-13.
Shares reactions with the pathways: Ethylbenzene; Styrene; Toluene.

Text map:
                   4-Chlorobiphenyl
             Pseudomonas sp. strain LB400
          Pseudomonas pseudoalcaligenes KF707
                          |
                          |
                          |
                          | biphenyl dioxygenase
                          |
                          |
                          v
     cis-2,3-Dihydro-2,3-dihydroxy-4'-chlorobiphenyl
                          |
                          |
                          |
                          | cis-2,3-dihydro-2,3-dihydroxybiphenyl dehydrogenase
                          |
                          |
                          v
            2,3-Dihydroxy-4'-chlorobiphenyl
                          |
                          |
                          |
                          | 2,3-dihydroxybiphenyl-1,2-dioxygenase
                          |
                          |
                          v
     2-Hydroxy-6-oxo-6-(4'-chlorophenyl)-hexa-2,4-dienoate
                          |
                          |
                          |
                          | 2-hydroxy-6-oxo-6-phenylhexa-2,4-dienoate hydrolase
                          |
                          |
                          v
         4-Chlorobenzoate + 2-Hydroxypenta-2,4-dienoate <---- from the
                 |                       |                p-Cymene, Biphenyl, and
                 |                       |                Fluorene Pathways
                 |                       | 2-hydroxy-
                 |                       | 2,4-pentadienoate
                 |                       | hydratase
                 |                       |
                 v                       v
              to the          4-Hydroxy-2-oxovalerate
       2,4-Dichlorobenzoate              |
             Pathway                     |
                                         | 4-hydroxy-2-
                                         | oxovalerate
                                         | aldolase
                                         |
                                         v
                            Acetaldehyde + Pyruvate
                                 |             |
                                 |             |
                                 |             |
                                 |             |
                                 |             |
                                 |             |
                                 v             v
                           Intermediary   Intermediary
                            Metabolism     Metabolism
                              (KEGG)         (KEGG)